A biochemical reaction

[Equation]
Spheroidene + 2 Oxygen + 4 Reduced ferredoxin + 4 H+ <=> Spheroidenone + 3 H2O + 4 Oxidized ferredoxin

[Compounds]
H2O (C00001, H2O)
Oxygen (C00007, O2)
H+ (C00080, H)
Reduced ferredoxin (C00138)
Oxidized ferredoxin (C00139)
Spheroidene (C15900, C41H60O)
Spheroidenone (C15903, C41H58O2)

[Substrate-product pairs]
Spheroidene / Spheroidenone (RC02084)

[Pathways]
Carotenoid biosynthesis (map00906)
Metabolic pathways (map01100)
Biosynthesis of secondary metabolites (map01110)

Name of this reaction: spheroidene,reduced-ferredoxin:oxygen oxidoreductase (spheroiden-2-one-forming)
KEGG reaction R07537

[Enzymes]
spheroidene monooxygenase (EC 1.14.15.9)

[Orthologs]
spheroidene monooxygenase (crtA, K09847)

[Cross-references]
RHEA: 33030

[References]
Pinta V et al. Characterization of unusual hydroxy- and ketocarotenoids in Rubrivivax gelatinosus: involvement of enzyme CrtF or CrtA. Arch Microbiol 179:354-62 (2003) PMID:12664193
